IRX2
Organism: Homo sapiens
Identifier: Q9BZI1
Protein name: Iroquois-class homeodomain protein IRX-2

Regulation collected from pathway and interaction resources:
- MAPK1 (Mitogen-activated protein kinase 1) activates IRX2 [SIGNOR, iPTMnet; PMID 15133517]
- MAPK3 (Mitogen-activated protein kinase 3) activates IRX2 [PhosphoPoint, SIGNOR, iPTMnet; PMID 15133517]
- Phosphorylation at Ser46 by MAPK1 [SIGNOR; PMID 15133517]
- Phosphorylation at Ser64 by MAPK1 [SIGNOR; PMID 15133517]
- Phosphorylation at Ser317 by MAPK3 [SIGNOR; PMID 15133517]
- Phosphorylation at Ser325 by MAPK3 [SIGNOR; PMID 15133517]

Intercellular roles and location: intracellular